# Macrothrombocytopenia
KEGG disease H01740
Category: Hematologic disease

Macrothrombocytopenia (MTP) is a heterogeneous group of disorders characterized by enlarged and reduced numbers of circulating platelets, sometimes resulting in abnormal bleeding. The clinical presentations of MTP-affected individuals vary considerably and range from no symptoms to a severe bleeding tendency. MTP-causing mutations have been reported in several genes, involved in various functions such as cell signaling, cytoskeleton organization, and gene expression. Among these, the most common is MYH9, which is responsible for MYH9-related disease. The second most common are GP1BA, GP1BB, and GP, which are responsible for Bernard-Soulier syndrome. It has been reported that some patients with platelet-type bleeding disorder (BDPLT) have macrothrombocytopenia.

Genes:
  (MATINS) MYH9 (myosin heavy chain 9)
  (BSS) GP1BA (glycoprotein Ib platelet subunit alpha)
  (BSS) GP1BB (glycoprotein Ib platelet subunit beta)
  (BSS) GP9 (glycoprotein IX platelet)
  (BDPLT15) ACTN1 (actinin alpha 1)
  (BDPLT16) ITGA2B (integrin subunit alpha 2b)
  (BDPLT19) PRKACG (protein kinase cAMP-activated catalytic subunit gamma)
  (BDPLT24) ITGB3 (integrin subunit beta 3)
  (STSL1) ABCG8 (ATP binding cassette subfamily G member 8)
  (STSL2) ABCG5 (ATP binding cassette subfamily G member 5)
  (MACTHC1) TUBB1 (tubulin beta 1 class VI)
  (MACTHC2) TUBA8 (tubulin alpha 8)
  GATA1 (GATA binding protein 1)
  VWF (von Willebrand factor)
  DIAPH1 (diaphanous related formin 1)

Pathways:
  Platelet activation (hsa04611)
  Hematopoietic cell lineage (hsa04640)
  Focal adhesion (hsa04510)
  ECM-receptor interaction (hsa04512)
  Regulation of actin cytoskeleton (hsa04810)
  PI3K-Akt signaling pathway (hsa04151)

Networks:
  Coagulation cascade (nt06514)
  Regulation of kinetochore-microtubule interactions (nt06515)
  Cytoskeleton in neurons (nt06541)

Subgroups:
  MYH9-related disease (MATINS)
  Bernard-Soulier syndrome (BSS)
  Sitosterolemia (STSL)
  Autosomal dominant isolated macrothrombocytopenia (MACTHC)

Classification:
  Human diseases in ICD-11 classification > 03 Diseases of the blood or blood-forming organs > Coagulation defects, purpura or other haemorrhagic or related conditions > 3B64  Thrombocytopenia
  Pathway-based classification of diseases > Cellular processes > nt06515  Regulation of kinetochore-microtubule interactions
  Pathway-based classification of diseases > Cellular processes > nt06541  Cytoskeleton in neurons
  Pathway-based classification of diseases > Immune system > nt06514  Coagulation cascade

Cross-references:
  ICD-11: 3B64.01
  MeSH: D013921
  OMIM: 613112 619840

References:
  Favier R and Raslova H. Progress in understanding the diagnosis and molecular genetics of macrothrombocytopenias. Br J Haematol 170:626-39 (2015) PMID:25944497 [MYH9, BSS]
  Kunishima S et al. ACTN1 mutations cause congenital macrothrombocytopenia. Am J Hum Genet 92:431-8 (2013) PMID:23434115 [BDPLT15]
  Nurden AT et al. Glanzmann thrombasthenia-like syndromes associated with Macrothrombocytopenias and mutations in the genes encoding the alphaIIbbeta3 integrin. Semin Thromb Hemost 37:698-706 (2011) PMID:22102273 [BDPLT16_24]
  Landolt-Marticorena C and Kahr WH. Inherited macrothrombocytopenias on the rise. Blood 124:2473-5 (2014) PMID:25323684 [BDPLT19]
  Wang Z et al. Specific macrothrombocytopenia/hemolytic anemia associated with sitosterolemia. Am J Hematol 89:320-4 (2014) PMID:24166850 [STSL1_2]
  Kunishima S et al. Mutation of the beta1-tubulin gene associated with congenital macrothrombocytopenia affecting microtubule assembly. Blood 113:458-61 (2009) PMID:18849486 [TUBB1]
  Kimmerlin Q et al. Mutations in the most divergent alpha-tubulin isotype, alpha8-tubulin, cause defective platelet biogenesis. J Thromb Haemost 20:461-469 (2022) PMID:34704371 [TUBA8]
  Freson K et al. Different substitutions at residue D218 of the X-linked transcription factor GATA1 lead to altered clinical severity of macrothrombocytopenia and anemia and are associated with variable skewed X inactivation. Hum Mol Genet 11:147-52 (2002) PMID:11809723 [GATA1]
  Jackson SC et al. The Montreal platelet syndrome kindred has type 2B von Willebrand disease with the VWF V1316M mutation. Blood 113:3348-51 (2009) PMID:19060241 [VWF]
  Stritt S et al. A gain-of-function variant in DIAPH1 causes dominant macrothrombocytopenia and hearing loss. Blood 127:2903-14 (2016) PMID:26912466 [DIAPH1]
